EC 1.11.1.26: NADH-dependent peroxiredoxin

Other names: alkyl hydroperoxide reductase
Class: Oxidoreductases (EC 1.-.-.-) > Acting on a peroxide as acceptor (EC 1.11.-.-) > Peroxidases (EC 1.11.1.-)
Reaction catalysed:
- a hydroperoxide + NADH + H(+) = an alcohol + NAD(+) + H2O
Rhea reactions: a hydroperoxide + NADH + H(+) = an alcohol + NAD(+) + H2O (RHEA:62628)
Comments:
- Peroxiredoxins (Prxs) are a ubiquitous family of antioxidant proteins.
- They can be divided into three classes: typical 2-Cys, atypical 2-Cys and 1-Cys peroxiredoxins.
- The peroxidase reaction comprises two steps centered around a redox-active cysteine called the peroxidatic cysteine.
- All three peroxiredoxin classes have the first step in common, in which the peroxidatic cysteine attacks the peroxide substrate and is oxidized to S-hydroxycysteine (a sulfenic acid).
- The second step of the peroxidase reaction, the regeneration of cysteine from S-hydroxycysteine, distinguishes the three peroxiredoxin classes.
- For typical 2-Cys Prxs, in the second step, the peroxidatic S-hydroxycysteine from one subunit is attacked by the 'resolving' cysteine located in the C-terminus of the second subunit, to form an intersubunit disulfide bond, which is then reduced by one of several cell-specific thiol-containing reductants completing the catalytic cycle.
- In the atypical 2-Cys Prxs, both the peroxidatic cysteine and its resolving cysteine are in the same polypeptide, so their reaction forms an intrachain disulfide bond.
- The 1-Cys Prxs conserve only the peroxidatic cysteine, so its regeneration involves direct interaction with a reductant molecule.
- This bacterial peroxiredoxin differs from most other forms by comprising two types of subunits.
- One subunit (AhpC) is a typical 2-Cys peroxiredoxin.
- Following the reduction of the substrate, one AhpC subunit forms a disulfide bond with an identical unit.
- The disulfide bond is reduced by the second type of subunit (AhpF).
- This second subunit is a flavin-containing protein that uses electrons from NADH to reduce the cysteine residues on the AhpC subunits back to their active state.
- Formerly EC 1.11.1.15.

Swiss-Prot proteins (31 in 31 organisms):
- Acinetobacter calcoaceticus: ahpC (P82954)
- Amphibacillus xylanus (strain ATCC 51415 / DSM 6626 / JCM 7361 / LMG 17667 / NBRC 15112 / Ep01): ahpC (K0J4Q8)
- Bacillus subtilis (strain 168): ahpC (P80239)
- Buchnera aphidicola subsp. Acyrthosiphon pisum (strain APS) (Acyrthosiphon pisum symbiotic bacterium): BU182 (P57279)
- Buchnera aphidicola subsp. Baizongia pistaciae (strain Bp): bbp_171 (Q89AS1)
- Buchnera aphidicola subsp. Schizaphis graminum (strain Sg): BUsg_176 (Q8K9W0)
- Delftia acidovorans (Pseudomonas acidovorans) (Comamonas acidovorans): ahpC (P83117)
- Escherichia coli (strain K12): ahpC (P0AE08)
- Escherichia coli O157:H7: ahpC (P0AE10)
- Escherichia coli O6:H1 (strain CFT073 / ATCC 700928 / UPEC): ahpC (P0AE09)
- Ferdinandcohnia aciditolerans (strain JCM 32973 / CCTCC AB 2017280 / YN-1) (Bacillus aciditolerans): P26830
- Helicobacter pylori (strain ATCC 700392 / 26695) (Campylobacter pylori): ahpC (P21762)
- Helicobacter pylori (strain J99 / ATCC 700824) (Campylobacter pylori J99): ahpC (P56876)
- Pseudomonas aeruginosa (strain UCBPP-PA14): ahpC (Q02UU0)
- Rhodospirillum rubrum: ahpC (P72314)
- Salmonella typhi: ahpC (P0A252)
- Salmonella typhimurium (strain LT2 / SGSC1412 / ATCC 700720): ahpC (P0A251)
- Shigella flexneri: ahpC (P0AE11)
- Staphylococcus aureus (strain COL): ahpC (Q5HIR5)
- Staphylococcus aureus (strain MRSA252): ahpC (Q6GJR7)
- Staphylococcus aureus (strain MSSA476): ahpC (Q6GC91)
- Staphylococcus aureus (strain MW2): ahpC (P0A0B6)
- Staphylococcus aureus (strain Mu50 / ATCC 700699): ahpC (P0A0B5)
- Staphylococcus aureus (strain N315): ahpC (P99074)
- Staphylococcus aureus (strain NCTC 8325 / PS 47): ahpC (P0A0B7)
- Staphylococcus aureus (strain USA300): ahpC (Q2FJN4)
- Staphylococcus aureus (strain bovine RF122 / ET3-1): ahpC (Q2YVK2)
- Staphylococcus epidermidis (strain ATCC 12228 / FDA PCI 1200): ahpC (Q8CMQ2)
- Staphylococcus epidermidis (strain ATCC 35984 / DSM 28319 / BCRC 17069 / CCUG 31568 / BM 3577 / RP62A): ahpC (Q5HRY1)
- Staphylococcus haemolyticus (strain JCSC1435): ahpC (Q4L376)
- Staphylococcus saprophyticus subsp. saprophyticus (strain ATCC 15305 / DSM 20229 / NCIMB 8711 / NCTC 7292 / S-41): ahpC (Q49UT8)
